Caption: Homeostasis of glutathione is maintained intracellularly through a de novo and salvage synthesis pathway. Tight regulation of the GSH:GSSG ratio is maintained by glutathione reductase.
Paper: The importance of glutathione in human disease. Danyelle M. Townsend, et al. Biomed Pharmacother. 2003 May-Jun;57(3-4):145-155. PMC6522248, Fig. 1
Pathway figure: Homeostasis of glutathione is maintained intracellularly through a de novo and salvage synthesis pathway
